MNXR196642: reaction in the MetaNetX namespace

Reaction: trans-Geranyl-CoA (MNXM1371419) + a reduced electron-transfer flavoprotein (MNXM2229) = an oxidized electron-transfer flavoprotein (MNXM53428) + Citronellyl-CoA (MNXM737410)
Not balanced or not checked.
Compounds:
- trans-Geranyl-CoA (MNXM1371419; seedM:cpd15169), C31H46N7O17P3S, charge -4, SMILES CC(C)=CCC/C(C)=C/C(=O)SCCNC(=O)CCNC(=O)[C@H](O)C(C)(C)COP(=O)([O-])OP(=O)([O-])OC[C@H]1O[C@@H](N2C=NC3=C(N)N=CN=C32)[C@H](O)[C@@H]1OP(=O)([O-])[O-]
- a reduced electron-transfer flavoprotein (MNXM2229; metacycM:ETF-Reduced), C13H13N4O2*, charge 0, SMILES [*]CN1C2=C(C=C(C)C(C)=C2)NC2=C1NC(=O)NC2=O
- an oxidized electron-transfer flavoprotein (MNXM53428; metacycM:ETF-Oxidized), C13H10N4O2*, charge -1, SMILES [*]CN1C2=CC(C)=C(C)C=C2N=C2C(=O)[N-]C(=O)N=C21
- Citronellyl-CoA (MNXM737410; keggC:C16464), C31H52N7O17P3S, charge 0, SMILES CC(C)=CCCC(C)CC(=O)SCCNC(=O)CCNC(=O)[C@H](O)C(C)(C)COP(=O)(O)OP(=O)(O)OC[C@H]1O[C@@H](N2C=NC3=C2N=CN=C3N)[C@H](O)[C@@H]1OP(=O)(O)O

The same reaction in each source database:
- ModelSEED rxn45811: H+ + Citronellyl-CoA + ETF-Oxidized = trans-Geranyl-CoA + ETF-Reduced
